Chloroquine
Ovis aries, Comparative Toxicogenomics Database, MeSH D002738

Interactions in context:
- Chloroquine promotes the reaction [bisphenol A results in increased expression of ATF4 mRNA] (PMID 36841186)
- Chloroquine promotes the reaction [bisphenol A results in increased expression of ATF6 mRNA] (PMID 36841186)
- Chloroquine promotes the reaction [bisphenol A results in increased expression of ATF6 protein] (PMID 36841186)
- Chloroquine promotes the reaction [bisphenol A results in increased expression of BAX mRNA] (PMID 36841186)
- Chloroquine promotes the reaction [bisphenol A results in increased expression of BAX protein] (PMID 36841186)
- Chloroquine promotes the reaction [bisphenol A results in decreased expression of BCL2 mRNA] (PMID 36841186)
- Chloroquine promotes the reaction [bisphenol A results in decreased expression of BCL2 protein] (PMID 36841186)
- Chloroquine inhibits the reaction [bisphenol A results in increased expression of BECN1 mRNA] (PMID 36841186)
- Chloroquine inhibits the reaction [bisphenol A results in increased expression of BECN1 protein] (PMID 36841186)
- Chloroquine promotes the reaction [bisphenol A results in increased expression of CASP3 mRNA] (PMID 36841186)
- Chloroquine promotes the reaction [bisphenol A results in increased expression of CASP3 protein] (PMID 36841186)
- Chloroquine promotes the reaction [bisphenol A results in increased expression of CASP8 mRNA] (PMID 36841186)
- Chloroquine promotes the reaction [bisphenol A results in increased expression of CASP9 mRNA] (PMID 36841186)
- Chloroquine promotes the reaction [bisphenol A results in decreased expression of CAT mRNA] (PMID 36841186)
- Chloroquine promotes the reaction [bisphenol A results in decreased expression of CAT protein] (PMID 36841186)
- Chloroquine promotes the reaction [bisphenol A results in increased expression of DDIT3 mRNA] (PMID 36841186)
- Chloroquine promotes the reaction [bisphenol A results in increased expression of DDIT3 protein] (PMID 36841186)
- Chloroquine promotes the reaction [bisphenol A results in decreased expression of GABPB1 mRNA] (PMID 36841186)
- Chloroquine promotes the reaction [bisphenol A results in decreased expression of GPX1 mRNA] (PMID 36841186)
- Chloroquine promotes the reaction [bisphenol A results in decreased expression of GPX1 protein] (PMID 36841186)
- Chloroquine promotes the reaction [bisphenol A results in decreased expression of HMOX1 mRNA] (PMID 36841186)
- Chloroquine promotes the reaction [bisphenol A results in increased expression of HSPA5 mRNA] (PMID 36841186)
- Chloroquine promotes the reaction [bisphenol A results in increased expression of HSPA5 protein] (PMID 36841186)
- Chloroquine inhibits the reaction [bisphenol A results in increased expression of MAP1LC3A mRNA] (PMID 36841186)
- Chloroquine promotes the reaction [bisphenol A results in decreased expression of NQO1 mRNA] (PMID 36841186)
- Chloroquine inhibits the reaction [bisphenol A results in increased expression of PINK1 protein] (PMID 36841186)
- Chloroquine inhibits the reaction [bisphenol A results in increased expression of PRKN protein] (PMID 36841186)
- Chloroquine promotes the reaction [bisphenol A results in decreased expression of SOD2 mRNA] (PMID 36841186)
- Chloroquine promotes the reaction [bisphenol A results in decreased expression of SOD2 protein] (PMID 36841186)
- Chloroquine promotes the reaction [bisphenol A results in increased expression of TP53 mRNA] (PMID 36841186)
- Chloroquine inhibits the reaction [bisphenol A results in increased expression of ULK1 mRNA] (PMID 36841186)

Effects on cell and tissue processes:
- Chloroquine promotes the reaction [bisphenol A results in increased apoptotic process], in Trophoblasts, Cells, Cultured (PMID 36841186)
- Chloroquine promotes the reaction [[bisphenol A affects ATP metabolic process] which results in decreased abundance of Adenosine Triphosphate], in Trophoblasts, Cells, Cultured, Mitochondria (PMID 36841186)
- Chloroquine promotes the reaction [bisphenol A results in decreased cytochrome-c oxidase activity], in Trophoblasts, Cells, Cultured, Mitochondria (PMID 36841186)
- Chloroquine promotes the reaction [[bisphenol A results in increased detection of oxidative stress] which results in increased abundance of Malondialdehyde], in Trophoblasts, Cells, Cultured (PMID 36841186)
- Chloroquine promotes the reaction [bisphenol A results in decreased glutathione peroxidase activity], in Trophoblasts, Cells, Cultured (PMID 36841186)
- Chloroquine promotes the reaction [bisphenol A results in decreased NADH dehydrogenase (ubiquinone) activity], in Trophoblasts, Cells, Cultured, Mitochondria (PMID 36841186)
- Chloroquine promotes the reaction [[bisphenol A affects reactive oxygen species metabolic process] which results in increased abundance of Reactive Oxygen Species], in Trophoblasts, Cells, Cultured, Mitochondria (PMID 36841186)
- Chloroquine promotes the reaction [bisphenol A affects regulation of mitochondrial membrane potential], in Trophoblasts, Cells, Cultured, Mitochondria (PMID 36841186)
- Chloroquine promotes the reaction [bisphenol A results in decreased succinate dehydrogenase (ubiquinone) activity], in Trophoblasts, Cells, Cultured, Mitochondria (PMID 36841186)
- Chloroquine promotes the reaction [bisphenol A results in decreased superoxide dismutase activity], in Trophoblasts, Cells, Cultured (PMID 36841186)
- Chloroquine promotes the reaction [bisphenol A results in decreased ubiquinol-cytochrome-c reductase activity], in Trophoblasts, Cells, Cultured, Mitochondria (PMID 36841186)
